Organism: Homo sapiens
Source: HGNC, functional category of intercellular communication
Parent category: receptor

Members (6):
- LPAR1, LPAR2, LPAR3, LPAR4, LPAR5, LPAR6

Category: lysophosphatidic acid